Caption: Model of cortex glia-MB neuron glucose shuttling during LTM consolidationDuring LTM formation, acetylcholine (ACh) activates nAChRa7 in cortex glia. Whether ACh comes from cholinergic MB neurons or from other neurons was not addressed in this study and remains to be determined. The resulting increase in intracellular calcium concentration in cortex glia triggers Ilp4 secretion and autocrine action on InR and its canonical interactors PI3K and Akt1. Insulin signaling results in an increase in glucose concentration through an undetermined glucose transporter. Subsequently, glucose is shuttled toward the somata of MB neurons via Glut1 in both cell types. Glucose is then used to feed the PPP.
Paper: Glial glucose fuels the neuronal pentose phosphate pathway for long-term memory. Eloïse de Tredern, et al. Cell Rep. 2021 Aug 24;36(8):109620. PMC8411112, F7
Pathway figure: Glial glucose fuels the neuronal pentose phosphate pathway for long-term memory
